Hif-1A/Hsf1/Hsp70 signaling pathway regulates redox homeostasis and apoptosis in large yellow croaker (Larimichthys crocea) under environmental hypoxia
Hif-1α/Hsf1/Hsp70 signaling pathway regulates redox homeostasis and apoptosis in large yellow croaker (Larimichthys crocea) under environmental hypoxia . Sheng-Yu Luo, et al. Zool Res. 2021 Nov 18;42(6):746-760. PMC8645889, F7

Regulation mode of Hif-1α/Hsf1/Hsp70 on redox homeostasis and apoptosis under hypoxic stress

Text mining of the figure suggests these Homo sapiens genes: BAX, BID, HSF1
